MNXR129793: transketolase

Reaction: sedoheptulose (MNXM1106099) + D-glyceraldehyde 3-phosphate (MNXM1372045) = D-ribose (MNXM1108051) + D-xylulose 5-phosphate (MNXM186)
Mass and charge balanced.
Compounds:
- sedoheptulose (MNXM1106099; chebi:16802), C7H14O7, charge 0, SMILES O=C(CO)[C@@H](O)[C@H](O)[C@H](O)[C@H](O)CO
- D-glyceraldehyde 3-phosphate (MNXM1372045; chebi:59776), C3H5O6P, charge -2, SMILES O=C[C@H](O)COP(=O)([O-])[O-]
- D-ribose (MNXM1108051; chebi:47013), C5H10O5, charge 0, SMILES OC[C@H]1OC(O)[C@H](O)[C@@H]1O
- D-xylulose 5-phosphate (MNXM186; chebi:57737), C5H9O8P, charge -2, SMILES O=C(CO)[C@@H](O)[C@H](O)COP(=O)([O-])[O-]
EC numbers: 2.2.1.1 (transketolase)

The same reaction in each source database:
- SABIO-RK 10519: D-Xylulose 5-phosphate + D-Ribose = D-Glyceraldehyde 3-phosphate + D-Sedoheptulose
